protostreptovaricin I (cpd48317) in ModelSEED biochemistry

formula C36H46NO9, charge -1, mass 637.769; SMILES CC1=C2NC(=O)/C(C)=C/C=C\[C@@H](C)[C@H](O)[C@@H](C)[C@@H](O)[C@@H](C)[C@H](O)[C@H](C)[C@H](O)[C@H](C)/C=C(/C)C(=O)c3c([O-])c(C)cc(c3C1=O)C2=O; InChIKey SDRVIXWWJSYRMU-GHNWSATFSA-M

MetaCyc CPD-21859

Formed in:
- 3-methylprostreptovaricin => H2O + H+ + protostreptovaricin I (rxn59011)
Consumed in:
- S-Adenosyl-L-methionine + protostreptovaricin I <=> S-Adenosyl-homocysteine + protostreptovaricin II (rxn60073)